Pyrroloquinoline-quinone (cpd00097) in ModelSEED biochemistry

formula C14H3N2O8, charge -3, mass 327.0; SMILES O=C([O-])c1cc(C(=O)[O-])c2c(n1)C(=O)C(=O)c1cc(C(=O)[O-])[nH]c1-2; InChIKey MMXZSJMASHPLLR-UHFFFAOYSA-K

Synonyms: 2,7,9-tricarboxy-1H-pyrrolo[2,3-f]quinoline-4,5-dione; 4,5-Dioxo-4,5-dihydro-1H-pyrrolo[2,3-f]quinoline-2,7,9- tricarboxylate; 4,5-Dioxo-4,5-dihydro-1H-pyrrolo[2,3-f]quinoline-2,7,9-tricarboxylate; Methoxatin; PQQ; Pyrrolo-quinoline quinone; Pyrroloquinoline quinone; pyrroloquinoline quinone

KEGG C00113; MetaCyc PQQ; ChEBI 58442; BiGG pqq

Formed in:
- L-Glutamate + Dopaquinone => 14 H+ + Pyrroloquinoline-quinone (rxn00750)
- PQQH2 + 2-Propyn-1-al <=> Pyrroloquinoline-quinone + NA 1986 (rxn03431, EC 1.1.2.8)
- PQQH2 + 3-Butyn-1-al <=> Pyrroloquinoline-quinone + 3-Butyn-1-ol (rxn03470)
- 3 O2 + 6-(2-Amino-2-carboxyethyl)-7,8-dioxo-7,8-dihydroquinoline-2,4- dicarboxylate <=> 2 H2O + 2 H2O2 + H+ + Pyrroloquinoline-quinone (rxn05086, EC 1.3.3.11)
- 3 O2 + 6-(2-Amino-2-carboxyethyl)-7,8-dioxo-1,2,3,4,7,8-hexahydroquinoline- 2,4-dicarboxylate => 2 H2O + 2 H2O2 + H+ + Pyrroloquinoline-quinone (rxn11680, EC 1.3.3.11)
- O2 + 2 PQQH2 => 2 H2O + 2 Pyrroloquinoline-quinone (rxn11945, EC 1.3.3.-)
- PQQH2 <=> 2 H+ + Pyrroloquinoline-quinone (rxn12199)
- GLCN [outside] + PQQH2 [outside] <=> 2 H+ [inside] + Pyrroloquinoline-quinone [outside] + GLCN [inside] (rxn12363)
- 3 O2 + 3a-(2-amino-2-carboxyethyl)-4,5-dioxo-4,5,6,7,8,9-hexahydroquinoline-7,9-dicarboxylate => 2 H2O + 2 H2O2 + 3 H+ + Pyrroloquinoline-quinone (rxn21466)
Consumed in:
- H2O + Acetaldehyde + Pyrroloquinoline-quinone => Acetate + H+ + PQQH2 (rxn00749, EC 1.2.99.3)
- Pyrroloquinoline-quinone + Methanol <=> Formaldehyde + PQQH2 (rxn00847, EC 1.1.99.8)
- Pyrroloquinoline-quinone + Quinate => 5-Dehydroquinate + PQQH2 (rxn01364, EC 1.1.5.8, 1.1.99.25)
- Pyrroloquinoline-quinone + Shikimate => PQQH2 + 3-Dehydroshikimate (rxn01742, EC 1.1.5.8, 1.1.99.25)
- H2O + Pyrroloquinoline-quinone + 2-Propyn-1-al => H+ + Propynoate + PQQH2 (rxn02520, EC 1.2.99.3)
- H2O + Pyrroloquinoline-quinone + 3-Butyn-1-al => H+ + PQQH2 + 3-Butynoate (rxn03469, EC 1.2.99.3)
- Pyrroloquinoline-quinone + Ethanol <=> Acetaldehyde + PQQH2 (rxn03517, EC 1.1.2.8)
- Pyrroloquinoline-quinone + 2-Chloroethanol <=> PQQH2 + 2-Chloroethanal (rxn03597, EC 1.1.2.8)
- H2O + Pyrroloquinoline-quinone + Betaine aldehyde => H+ + BET + PQQH2 (rxn11931, EC 1.1.99.1)
- Pyrroloquinoline-quinone + Choline => Betaine aldehyde + PQQH2 (rxn11935, EC 1.1.99.1)
- D-Glucose + Pyrroloquinoline-quinone => Gluconolactone + PQQH2 (rxn12200)
- Pyrroloquinoline-quinone + L-Inositol => PQQH2 + 1-Keto-D-chiro-inositol (rxn46573)
- Pyrroloquinoline-quinone + L-Inositol => 2-Inosose + PQQH2 (rxn49808)